PFKFB3: pathway-derived functional interactions
Reactome functional interaction network. Organism: Homo sapiens.

PFKFB3 is acted on by [expression control] HIF1A.